Organism: Homo sapiens
Category: Drug Action

Compounds and other labels in the diagram
Topiramate

Pathway: Topiramate Drug Metabolism Action Pathway (PW144401)